Complex: Mad1p/Mad2p complex
Organism: Saccharomyces cerevisiae S288C
Source: CYC2008 curated catalogue

Subunits:
1. MAD1
2. MAD2

Method: Two-hybrid,Affinity Capture-Western,Co-purification
References: PMID 10436016